Poxviridae RNA polymerase-associated transcription-specificity factor
KEGG ortholog K21080
Symbol: RAP94

[Pathways]
- Viral replication (map03240)

[Functional classification]
- KEGG Orthology (KO) > Brite Hierarchies > Viral protein families > Viral proteins
- Viral proteins > dsDNA viruses > Poxviridae

[References]
- Mohamed MR and Niles EG. The viral RNA polymerase H4L subunit is required for Vaccinia virus early gene transcription termination. J Biol Chem 276:20758-65 (2001) doi:10.1074/jbc.M101641200
- Christen LA et al. Vaccinia virus early gene transcription termination factors VTF and Rap94 interact with the U9 termination motif in the nascent RNA in a transcription ternary complex. Virology 376:225-35 (2008) doi:10.1016/j.virol.2008.03.031
- Yang Z and Moss B. Interaction of the vaccinia virus RNA polymerase-associated 94-kilodalton protein with the early transcription factor. J Virol 83:12018-26 (2009) doi:10.1128/JVI.01653-09
- Rosel JL et al. Conserved TAAATG sequence at the transcriptional and translational initiation sites of vaccinia virus late genes deduced by structural and functional analysis of the HindIII H genome fragment. J Virol 60:436-49 (1986) PMID:3021979
